triphenyl phosphate
Gobiocypris rarus, Comparative Toxicogenomics Database, MeSH C005445

Triphenyl phosphate results in decreased expression of mRNA:
- MIR1788, MIR184, MIR202, MIR205, MIR214A, MIR459, MIR725, MIR738 (PMID 30176492)

Triphenyl phosphate results in increased expression of mRNA:
- MIR10A, MIR10D, MIR125C, MIR193B, MIR221, MIR489 (PMID 30176492)

Triphenyl phosphate results in decreased activity of protein:
- ACHE (PMID 26552522)

Effects on cell and tissue processes:
- triphenyl phosphate results in increased apoptotic chromosome condensation, in Liver (PMID 30176492)
- triphenyl phosphate results in increased negative regulation of pyruvate kinase activity, in Liver (PMID 30176492)
